Organism: Borreliella burgdorferi (strain ATCC 35210 / DSM 4680 / CIP 102532 / B31) (Borrelia burgdorferi)

Sub-pathway: acetyl-CoA from acetate
Step 1 of 2: Acetate kinase, gene ackA (BB_0622), UniProt O51567, EC 2.7.2.1
  acetate + ATP = acetyl phosphate + ADP [RHEA:11352]
  Cofactors: Mg(2+), Mn(2+)
  Location: Cytoplasm
  Evidence for the pathway: by sequence model
Step 2 of 2: Phosphate acetyltransferase, gene pta (BB_0589), UniProt O51535, EC 2.3.1.8
  acetyl-CoA + phosphate = acetyl phosphate + CoA [RHEA:19521]
  Location: Cytoplasm

Pathway: acetyl-CoA biosynthesis (metabolic intermediate biosynthesis) in Borreliella burgdorferi (strain ATCC 35210 / DSM 4680 / CIP 102532 / B31) (Borrelia burgdorferi).
